11-Hydroxy-D4-neuroprostane (Homo sapiens): relations recorded in Recon X
These relations were computed from reaction records, so a cited paper may support only one of the underlying steps.

11-Hydroxy-D4-neuroprostane is produced from 11-Hydroperoxy-H4-neuroprostane [PMID 10694406, 12088281]; L-ascorbate [PMID 10694406, 12088281].
11-Hydroxy-D4-neuroprostane is used to produce 11-Hydroperoxy-H4-neuroprostane [PMID 10694406, 12088281]; L-ascorbate [PMID 10694406, 12088281].
11-Hydroxy-D4-neuroprostane reacts with dehydroascorbide(1-) [PMID 10694406, 12088281].